Biomass and maintenance functions in Escherichia coli W
Subsystem of iEC1364_W, a genome-scale metabolic model of Escherichia coli W. It holds 4 reactions and 2 genes.
The model file names no subsystems; reactions are grouped by the subsystem or pathway that their identifiers have in BiGG, VMH, KEGG or MetaCyc, so a group may be only a fragment of its pathway.

- 0.000223 10-Formyltetrahydrofolate [cytosol] + 0.000223 2-Demethylmenaquinol 8 [cytosol] + 2.5e-05 [2Fe-2S] iron-sulfur cluster [cytosol] + 0.000248 [4Fe-4S] iron-sulfur cluster [cytosol] + 0.000223 5-Methyltetrahydrofolate [cytosol] + 0.000279 Acetyl-CoA [cytosol] + 0.000223 Adenosylcobalamin [cytosol] + 0.499149 L-Alanine [cytosol] + 0.000223 S-Adenosyl-L-methionine [cytosol] + 0.28742 L-Arginine [cytosol] + 0.234232 L-Asparagine [cytosol] + 0.234232 L-Aspartate [cytosol] + 54.12 ATP [cytosol] + 0.000116 Bis-molybdopterin guanine dinucleotide [cytosol] + 2e-06 Biotin [cytosol] + 0.004952 Calcium [cytosol] + 0.000223 Chorismate [cytosol] + 0.004952 Chloride [cytosol] + 0.002944 Cardiolipin (tetrahexadecanoyl, n-C16:0) [periplasm] + 0.00229 Cardiolipin (tetrahexadec-9-enoyl, n-C16:1) [periplasm] + 0.00118 Cardiolipin (tetraoctadec-11-enoyl, n-C18:1) [periplasm] + 0.000168 CoA [cytosol] + 2.4e-05 Co2+ [cytosol] + 0.008151 Core oligosaccharide lipid A [extracellular space] + 0.129799 CTP [cytosol] + 0.000674 Copper [cytosol] + 0.088988 L-Cysteine [cytosol] + 0.024805 DATP [cytosol] + 0.025612 DCTP [cytosol] + 0.025612 DGTP [cytosol] + 0.024805 DTTP [cytosol] + 0.000223 Enterochelin [cytosol] + 0.000223 FAD [cytosol] + 0.006388 Fe2+ [cytosol] + 0.007428 Iron (Fe3+) [cytosol] + 0.255712 L-Glutamine [cytosol] + 0.255712 L-Glutamate [cytosol] + 0.595297 Glycine [cytosol] + 0.154187 Glycogen [cytosol] + 0.000223 Reduced glutathione [cytosol] + 0.209121 GTP [cytosol] + 48.7529 H2O [cytosol] + 0.000223 Heme O [cytosol] + 0.092056 L-Histidine [cytosol] + 0.282306 L-Isoleucine [cytosol] + 0.18569 Potassium [cytosol] + 0.437778 L-Leucine [cytosol] + 3e-06 Lipoate (protein bound) [cytosol] + 0.333448 L-Lysine [cytosol] + 3.1e-05 Malonyl CoA [cytosol] + 0.149336 L-Methionine [cytosol] + 0.008253 Magnesium [cytosol] + 0.000223 5,10-Methylenetetrahydrofolate [cytosol] + 0.000658 Manganese [cytosol] + 7e-06 Molybdate [cytosol] + 7e-06 Molybdopterin cytosine dinucleotide [cytosol] + 7e-06 Molybdopterin guanine dinucleotide [cytosol] + 0.000223 Menaquinol 8 [cytosol] + 0.001345 Two linked disacharide tripeptide murein units (uncrosslinked, middle of chain) [periplasm] + 0.000605 Two disacharide linked murein units, tripeptide crosslinked tetrapeptide (A2pm->D-ala) (middle of chain) [periplasm] + 0.005381 Two linked disacharide tetrapeptide murein units (uncrosslinked, middle of chain) [periplasm] + 0.005448 Two disacharide linked murein units, tetrapeptide corsslinked tetrapeptide (A2pm->D-ala) (middle of chain) [periplasm] + 0.000673 Three disacharide linked murein units (tetrapeptide crosslinked tetrapeptide (A2pm->D-ala) & tetrapeptide corsslinked tetrapeptide (A2pm->D-ala)) (middle of chain) [periplasm] + 0.001787 NAD+ [cytosol] + 4.5e-05 NADH [cytosol] + 0.000112 NADP+ [cytosol] + 0.000335 NADPH [cytosol] + 0.012379 Ammonium [cytosol] + 0.000307 Nickel [cytosol] + 0.012366 Phosphatidylethanolamine (dihexadecanoyl, n-C16:0) [cytosol] + 0.031798 Phosphatidylethanolamine (dihexadecanoyl, n-C16:0) [periplasm] + 0.009618 Phosphatidylethanolamine (dihexadec-9enoyl, n-C16:1) [cytosol] + 0.024732 Phosphatidylethanolamine (dihexadec-9enoyl, n-C16:1) [periplasm] + 0.004957 Phosphatidylethanolamine (dioctadec-11-enoyl, n-C18:1) [cytosol] + 0.012747 Phosphatidylethanolamine (dioctadec-11-enoyl, n-C18:1) [periplasm] + 0.005707 Phosphatidylglycerol (dihexadecanoyl, n-C16:0) [cytosol] + 0.004892 Phosphatidylglycerol (dihexadecanoyl, n-C16:0) [periplasm] + 0.004439 Phosphatidylglycerol (dihexadec-9-enoyl, n-C16:1) [cytosol] + 0.003805 Phosphatidylglycerol (dihexadec-9-enoyl, n-C16:1) [periplasm] + 0.002288 Phosphatidylglycerol (dioctadec-11-enoyl, n-C18:1) [cytosol] + 0.001961 Phosphatidylglycerol (dioctadec-11-enoyl, n-C18:1) [periplasm] + 0.180021 L-Phenylalanine [cytosol] + 0.000223 Protoheme [cytosol] + 0.214798 L-Proline [cytosol] + 0.03327 Putrescine [cytosol] + 0.000223 Pyridoxal 5'-phosphate [cytosol] + 0.000223 Ubiquinol-8 [cytosol] + 0.000223 Riboflavin [cytosol] + 0.209684 L-Serine [cytosol] + 0.000223 Siroheme [cytosol] + 0.004126 Sulfate [cytosol] + 0.006744 Spermidine [cytosol] + 9.8e-05 Succinyl-CoA [cytosol] + 0.000223 5,6,7,8-Tetrahydrofolate [cytosol] + 0.000223 Thiamine diphosphate [cytosol] + 0.246506 L-Threonine [cytosol] + 0.055234 L-Tryptophan [cytosol] + 0.133993 L-Tyrosine [cytosol] + 5.5e-05 Undecaprenyl diphosphate [cytosol] + 0.140101 UTP [cytosol] + 0.411184 L-Valine [cytosol] + 0.000324 Zinc [cytosol] → 53.95 ADP [cytosol] + 53.95 H+ [cytosol] + 53.9459 Phosphate [cytosol] + 0.749831 Diphosphate [cytosol]. E. coli biomass objective function (iJO1366) - WT - with 53.95 GAM estimate, no gene assigned.
- 0.000223 10-Formyltetrahydrofolate [cytosol] + 2.6e-05 [2Fe-2S] iron-sulfur cluster [cytosol] + 0.000223 2-Octaprenyl-6-hydroxyphenol [cytosol] + 0.00026 [4Fe-4S] iron-sulfur cluster [cytosol] + 0.513689 L-Alanine [cytosol] + 0.000223 S-Adenosyl-L-methionine [cytosol] + 0.295792 L-Arginine [cytosol] + 0.241055 L-Asparagine [cytosol] + 0.241055 L-Aspartate [cytosol] + 54.1248 ATP [cytosol] + 0.000122 Bis-molybdopterin guanine dinucleotide [cytosol] + 2e-06 Biotin [cytosol] + 0.005205 Calcium [cytosol] + 0.005205 Chloride [cytosol] + 0.000576 CoA [cytosol] + 2.5e-05 Co2+ [cytosol] + 0.133508 CTP [cytosol] + 0.000709 Copper [cytosol] + 0.09158 L-Cysteine [cytosol] + 0.026166 DATP [cytosol] + 0.027017 DCTP [cytosol] + 0.027017 DGTP [cytosol] + 0.026166 DTTP [cytosol] + 0.000223 FAD [cytosol] + 0.006715 Fe2+ [cytosol] + 0.007808 Iron (Fe3+) [cytosol] + 0.26316 L-Glutamine [cytosol] + 0.26316 L-Glutamate [cytosol] + 0.612638 Glycine [cytosol] + 0.215096 GTP [cytosol] + 48.6015 H2O [cytosol] + 0.094738 L-Histidine [cytosol] + 0.290529 L-Isoleucine [cytosol] + 0.195193 Potassium [cytosol] + 0.019456 KDO(2)-lipid IV(A) [extracellular space] + 0.450531 L-Leucine [cytosol] + 0.343161 L-Lysine [cytosol] + 0.153686 L-Methionine [cytosol] + 0.008675 Magnesium [cytosol] + 0.000223 5,10-Methylenetetrahydrofolate [cytosol] + 0.000691 Manganese [cytosol] + 7e-06 Molybdate [cytosol] + 0.013894 Two disacharide linked murein units, pentapeptide crosslinked tetrapeptide (A2pm->D-ala) (middle of chain) [periplasm] + 0.001831 NAD+ [cytosol] + 0.000447 NADP+ [cytosol] + 0.013013 Ammonium [cytosol] + 0.000323 Nickel [cytosol] + 0.017868 Phosphatidylethanolamine (dihexadecanoyl, n-C16:0) [cytosol] + 0.045946 Phosphatidylethanolamine (dihexadecanoyl, n-C16:0) [periplasm] + 0.054154 Phosphatidylethanolamine (dihexadec-9enoyl, n-C16:1) [cytosol] + 0.02106 Phosphatidylethanolamine (dihexadec-9enoyl, n-C16:1) [periplasm] + 0.185265 L-Phenylalanine [cytosol] + 0.000223 Protoheme [cytosol] + 0.221055 L-Proline [cytosol] + 0.000223 Pyridoxal 5'-phosphate [cytosol] + 0.000223 Riboflavin [cytosol] + 0.215792 L-Serine [cytosol] + 0.000223 Siroheme [cytosol] + 0.004338 Sulfate [cytosol] + 0.000223 5,6,7,8-Tetrahydrofolate [cytosol] + 0.000223 Thiamine diphosphate [cytosol] + 0.253687 L-Threonine [cytosol] + 0.056843 L-Tryptophan [cytosol] + 0.137896 L-Tyrosine [cytosol] + 5.5e-05 Undecaprenyl diphosphate [cytosol] + 0.144104 UTP [cytosol] + 0.423162 L-Valine [cytosol] + 0.000341 Zinc [cytosol] → 53.95 ADP [cytosol] + 53.95 H+ [cytosol] + 53.9457 Phosphate [cytosol] + 0.773903 Diphosphate [cytosol]. E. coli biomass objective function (iJO1366) - core - with 53.95 GAM estimate, no gene assigned.
- ATP + H2O → ADP + H+ + Phosphate in the cytosol. ATP maintenance requirement (EC 3.6.1.5, 3.6.3.34, 3.6.3.20, 3.6.3.53, 3.6.3.8, 3.6.3.32, 3.6.4.12, 3.6.3.48, 3.6.3.40, 3.6.3.9, 3.6.3.23, 3.6.3.22, 3.6.3.54, 3.6.3.1, 3.6.1.8, 3.6.3.29, 3.6.3.17, 3.6.3.50, 3.6.3.39, 3.6.3.19, 3.6.3.4, 3.6.3.35, 3.6.3.16, 3.6.4.4, 3.6.3.37, 3.6.4.8, 3.6.3.31, 3.6.3.6, 3.6.4.5, 3.6.3.52, 3.6.3.2, 3.6.3.14, 3.6.3.51, 3.6.3.25, 3.6.3.38, 3.6.3.33, 3.6.3.43, 3.6.4.10, 3.6.4.13, 3.6.3.3, 3.6.3.10, 3.6.3.24, 3.6.3.44, 3.6.3.15, 3.6.3.5, 3.6.1.3, 3.6.1.15, 3.6.4.2, 3.6.4.3, 3.6.3.42, 3.6.3.11, 3.6.3.28, 3.6.3.30, 3.6.4.1, 3.6.4.11, 3.6.3.47, 3.6.4.6, 3.6.3.36, 3.6.3.21, 3.6.3.12, 3.6.3.18, 3.6.3.26, 3.6.3.27, 3.6.3.7, 3.6.4.9, 3.6.4.7, 3.6.3.46, 3.6.3.41, 3.6.3.49), no gene assigned.
- ATP + H2O → ADP + H+ + Phosphate in the cytosol. Nucleoside-triphosphatase (ATP) (EC 3.6.1.5, 3.6.3.34, 3.6.3.20, 3.6.3.53, 3.6.3.8, 3.6.3.32, 3.6.4.12, 3.6.3.48, 3.6.3.40, 3.6.3.9, 3.6.3.23, 3.6.3.22, 3.6.3.54, 3.6.3.1, 3.6.1.8, 3.6.3.29, 3.6.3.17, 3.6.3.50, 3.6.3.39, 3.6.3.19, 3.6.3.4, 3.6.3.35, 3.6.3.16, 3.6.4.4, 3.6.3.37, 3.6.4.8, 3.6.3.31, 3.6.3.6, 3.6.4.5, 3.6.3.52, 3.6.3.2, 3.6.3.14, 3.6.3.51, 3.6.3.25, 3.6.3.38, 3.6.3.33, 3.6.3.43, 3.6.4.10, 3.6.4.13, 3.6.3.3, 3.6.3.10, 3.6.3.24, 3.6.3.44, 3.6.3.15, 3.6.3.5, 3.6.1.3, 3.6.1.15, 3.6.4.2, 3.6.4.3, 3.6.3.42, 3.6.3.11, 3.6.3.28, 3.6.3.30, 3.6.4.1, 3.6.4.11, 3.6.3.47, 3.6.4.6, 3.6.3.36, 3.6.3.21, 3.6.3.12, 3.6.3.18, 3.6.3.26, 3.6.3.27, 3.6.3.7, 3.6.4.9, 3.6.4.7, 3.6.3.46, 3.6.3.41, 3.6.3.49), encoded by hscC or rsgA.